Peptidoglycan biosynthesis in Gloeobacter violaceus (strain ATCC 29082 / PCC 7421)

Class: Cell wall biogenesis

Member: D-alanine--D-alanine ligase, gene ddl (gll0297), UniProt Q7NNW1, EC 6.3.2.4
  2 D-alanine + ATP = D-alanyl-D-alanine + ADP + phosphate + H(+) [RHEA:11224]
  Cofactors: Mg(2+), Mn(2+)
  Location: Cytoplasm
  Function: Cell wall formation.
  Evidence for the pathway: by sequence model
Member: Phospho-N-acetylmuramoyl-pentapeptide-transferase, gene mraY (gll3738), UniProt Q7NEY9, EC 2.7.8.13
  UDP-N-acetyl-alpha-D-muramoyl-L-alanyl-gamma-D-glutamyl-meso-2,6-diaminopimeloyl-D-alanyl-D-alanine + di-trans,octa-cis-undecaprenyl phosphate = di-trans,octa-cis-undecaprenyl diphospho-N-acetyl-alpha-D-muramoyl-L-alanyl-D-glutamyl-meso-2,6-diaminopimeloyl-D-alanyl-D-alanine + UMP [RHEA:28386]
  Cofactors: Mg(2+)
  Location: Cell inner membrane; Multi-pass membrane protein
  Function: Catalyzes the initial step of the lipid cycle reactions in the biosynthesis of the cell wall peptidoglycan: transfers peptidoglycan precursor phospho-MurNAc-pentapeptide from UDP-MurNAc-pentapeptide onto the lipid carrier undecaprenyl phosphate, yielding undecaprenyl-pyrophosphoryl-MurNAc-pentapeptide, known as lipid I.
  Evidence for the pathway: by sequence model
Member: UDP-N-acetylglucosamine 1-carboxyvinyltransferase, gene murA (glr3125), UniProt Q7NGP3, EC 2.5.1.7
  phosphoenolpyruvate + UDP-N-acetyl-alpha-D-glucosamine = UDP-N-acetyl-3-O-(1-carboxyvinyl)-alpha-D-glucosamine + phosphate [RHEA:18681]
  Location: Cytoplasm
  Function: Cell wall formation. Adds enolpyruvyl to UDP-N-acetylglucosamine.
  Evidence for the pathway: by sequence model
Member: UDP-N-acetylenolpyruvoylglucosamine reductase, gene murB (glr2317), UniProt Q7NI66, EC 1.3.1.98
  UDP-N-acetyl-alpha-D-muramate + NADP(+) = UDP-N-acetyl-3-O-(1-carboxyvinyl)-alpha-D-glucosamine + NADPH + H(+) [RHEA:12248]
  Cofactors: FAD
  Location: Cytoplasm
  Evidence for the pathway: by sequence model
Member: UDP-N-acetylmuramate--L-alanine ligase, gene murC (glr2316), UniProt Q7NI67, EC 6.3.2.8
  UDP-N-acetyl-alpha-D-muramate + L-alanine + ATP = UDP-N-acetyl-alpha-D-muramoyl-L-alanine + ADP + phosphate + H(+) [RHEA:23372]
  Location: Cytoplasm
  Evidence for the pathway: by sequence model
Member: UDP-N-acetylmuramoylalanine--D-glutamate ligase, gene murD (gll3732), UniProt Q7NEZ5, EC 6.3.2.9
  UDP-N-acetyl-alpha-D-muramoyl-L-alanine + D-glutamate + ATP = UDP-N-acetyl-alpha-D-muramoyl-L-alanyl-D-glutamate + ADP + phosphate + H(+) [RHEA:16429]
  Location: Cytoplasm
  Function: Cell wall formation. Catalyzes the addition of glutamate to the nucleotide precursor UDP-N-acetylmuramoyl-L-alanine (UMA).
  Evidence for the pathway: by sequence model
Member: UDP-N-acetylmuramoyl-L-alanyl-D-glutamate--2,6-diaminopimelate ligase, gene murE (gll3492), UniProt Q7NFN2, EC 6.3.2.13
  UDP-N-acetyl-alpha-D-muramoyl-L-alanyl-D-glutamate + meso-2,6-diaminopimelate + ATP = UDP-N-acetyl-alpha-D-muramoyl-L-alanyl-gamma-D-glutamyl-meso-2,6-diaminopimelate + ADP + phosphate + H(+) [RHEA:23676]
  Cofactors: Mg(2+)
  Location: Cytoplasm
  Function: Catalyzes the addition of meso-diaminopimelic acid to the nucleotide precursor UDP-N-acetylmuramoyl-L-alanyl-D-glutamate (UMAG) in the biosynthesis of bacterial cell-wall peptidoglycan.
  Evidence for the pathway: by sequence model
Member: UDP-N-acetylglucosamine--N-acetylmuramyl-(pentapeptide) pyrophosphoryl-undecaprenol N-acetylglucosamine transferase, gene murG (gll1671), UniProt Q7MBC4, EC 2.4.1.227
  di-trans,octa-cis-undecaprenyl diphospho-N-acetyl-alpha-D-muramoyl-L-alanyl-D-glutamyl-meso-2,6-diaminopimeloyl-D-alanyl-D-alanine + UDP-N-acetyl-alpha-D-glucosamine = di-trans,octa-cis-undecaprenyl diphospho-[N-acetyl-alpha-D-glucosaminyl-(1->4)]-N-acetyl-alpha-D-muramoyl-L-alanyl-D-glutamyl-meso-2,6-diaminopimeloyl-D-alanyl-D-alanine + UDP + H(+) [RHEA:31227]
  Location: Cell inner membrane; Peripheral membrane protein; Cytoplasmic side
  Function: Cell wall formation. Catalyzes the transfer of a GlcNAc subunit on undecaprenyl-pyrophosphoryl-MurNAc-pentapeptide (lipid intermediate I) to form undecaprenyl-pyrophosphoryl-MurNAc-(pentapeptide)GlcNAc (lipid intermediate II).
  Evidence for the pathway: by sequence model
Member: Glutamate racemase, gene murI (gll1496), UniProt Q7NKI2, EC 5.1.1.3
  L-glutamate = D-glutamate [RHEA:12813]
  Evidence for the pathway: by sequence model
